MetaCyc pathway class: L-cysteine Biosynthesis

ModelSEED biochemistry holds 31 reactions in this class.

Broader classes: Proteinogenic Amino Acid Biosynthesis; Amino Acid Biosynthesis

Narrower classes: L-homocysteine Degradation

Pathways whose reactions all fall in this class (14):
- homocysteine and cysteine interconversion (3 reactions)
- L-cysteine biosynthesis I (2 reactions)
- L-cysteine biosynthesis II (tRNA-dependent) (3 reactions)
- L-cysteine biosynthesis III (from L-homocysteine) (4 reactions)
- L-cysteine biosynthesis IX (Trichomonas vaginalis) (3 reactions)
- L-cysteine biosynthesis V (mycobacteria) (4 reactions)
- L-cysteine biosynthesis VI (from L-methionine) (6 reactions)
- L-cysteine biosynthesis VII (from S-sulfo-L-cysteine) (6 reactions)
- L-cysteine biosynthesis VIII (Thermococcus kodakarensis) (2 reactions)
- L-homocysteine biosynthesis (2 reactions)
- L-methionine degradation I (to L-homocysteine) (3 reactions)
- S-adenosyl-L-methionine biosynthesis (1 reactions)
- superpathway of L-cysteine biosynthesis (fungi) (5 reactions)
- superpathway of L-cysteine biosynthesis (mammalian) (7 reactions)